Organism: Clostridiaceae
Source: RegPrecise 3
Regulator type: RNA regulatory element
Genomes: Clostridium perfringens ATCC 13124 (5 genes); Clostridium sp. OhILAs (1 genes); Clostridium scindens ATCC 35704 (13 genes); Clostridium bartlettii DSM 16795 (7 genes); Clostridium butyricum 5521 (7 genes)

Regulated gene orthologs, most conserved first:
- moeA (Molybdopterin biosynthesis protein MoeA): 4 of 5 genomes (CPF_2048, CLOSCI_03480, CLOBAR_00261, CBY_3332)
- moaA (Molybdenum cofactor biosynthesis protein MoaA): 4 of 5 genomes (CPF_2045, CLOSCI_03474, CLOBAR_00265, CBY_3336)
- moaB (Molybdenum cofactor biosynthesis protein MoaB @ Molybdopterin biosynthesis Mog protein, molybdochelatase): 4 of 5 genomes (CPF_2044, CLOSCI_03475, CLOBAR_00266, CBY_3337)
- tupA (ABC-type tungstate transport system, periplasmic binding protein): 2 of 5 genomes (Clos_2434, CLOSCI_03477)
- mobB (Molybdopterin-guanine dinucleotide biosynthesis protein MobB): 2 of 5 genomes (CLOBAR_00262, CBY_3335)
- moaC (Molybdenum cofactor biosynthesis protein MoaC): 2 of 5 genomes (CLOBAR_00264, CBY_3334)
- mobA (Molybdopterin-guanine dinucleotide biosynthesis protein MobA): 1 of 5 genomes (CPF_2047)
- fdx (Ferredoxin): 1 of 5 genomes (CLOSCI_03468)
- aorA (Tungsten-containing aldehyde:ferredoxin oxidoreductase (EC 1.2.7.5)): 1 of 5 genomes (CLOSCI_03469)
- moaD (hypothetical protein): 1 of 5 genomes (CLOSCI_03470)
- tupB (ABC-type tungstate transport system, permease protein): 1 of 5 genomes (CLOSCI_03478)
- tupC (ABC-type tungstate transport system, ATP-binding protein): 1 of 5 genomes (CLOSCI_03479)
- moeA2 (Molybdopterin biosynthesis protein MoeA / Periplasmic molybdate-binding domain): 1 of 5 genomes (CLOSCI_03481)

Regulog: MOCO_RNA_motif - Clostridiaceae
Biological process: Molybdopterin biosynthesis; Molybdenum homeostasis
Effector: Molybdenum
Regulator family: RF01055
